Glycan: (Gal)2 (GalNAc)1 (GlcNAc)1 (Neu5Ac)1 (S)2
KEGG glycan G01871

Properties:
- Mass: 1200.1
- Composition: (Gal)2 (GalNAc)1 (GlcNAc)1 (Neu5Ac)1 (S)2
